Exome Analysis of Rare and Common Variants within the NOD Signaling Pathway
Exome Analysis of Rare and Common Variants within the NOD Signaling Pathway. Gaia Andreoletti, et al. Sci Rep. 2017;7:46454. PMC5396125, F1

The recognistion of NOD1 and NOD2 of the bacterial peptidoglycan (PGN) promotes the formation of the multi-protein complex named inflammasome. The complex recruits the kinase receptor interacting protein 2 (RIP2), which is ubiquitinated by the ubiquitin ligases XIAP, BIRC2 and BIRC3 proteins. The polyubiquitinated RIP2 recruits the kinase TAK1 and TAK binding protein 1 (TAB1), TAB2 and TAB3 which leads to the activation of the MAPK kinases, p38 and c-Jun N-terminal kinase (JNK) through the activation of mitogen-activated protein kinase kinase (MKK). RIP2 polyubiquitinated also interacts with the IKK complex (IKKα, IKKβ and NEMO). The IKK complex mediates the phosphorylation of the IKKβ subunit of IKK by TAK1 and results in the phosphorylation and degradation of the NF-κB inhibitor (IκBα) which results in the cytoplasmic release and translocation of NF-κB dimers p65 and p50 in the nucleus to activate of the expression of the NF-κB proinflammatory genes.

Automatic matches of the figure's words to Homo sapiens gene names (unchecked): SUGT1, NOD2, NOD1, BIRC2, XIAP, BIRC3, TAB2, TAB3
